Nuclear receptor coactivator 1 (gene NCOA1, UniProt Q15788, HMDBP00039, locus 2p23); also called Class E basic helix-loop-helix protein 74, NCoA-1, Protein Hin-2, RIP160, Renal carcinoma antigen NY-REN-52, SRC-1, Steroid receptor coactivator 1, bHLHe74

Organism: Homo sapiens
Type: enzyme
EC: 2.3.1.48
Location: Nucleus
General function: Involved in transcription coactivator activity
Specific function: Nuclear receptor coactivator that directly binds nuclear receptors and stimulates the transcriptional activities in a hormone-dependent fashion. Involved in the coactivation of different nuclear receptors, such as for steroids (PGR, GR and ER), retinoids (RXRs), thyroid hormone (TRs) and prostanoids (PPARs). Also involved in coactivation mediated by STAT3, STAT5A, STAT5B and STAT6 transcription factors. Displays histone acetyltransferase activity toward H3 and H4; the relevance of such activity remains however unclear. Plays a central role in creating multisubunit coactivator complexes that act via remodeling of chromatin, and possibly acts by participating in both chromatin remodeling and recruitment of general transcription factors. Required with NCOA2 to control energy balance between white and brown adipose tissues. Required for mediating steroid hormone response. Isoform 2 has a higher thyroid hormone-dependent transactivation activity than isoform 1 and isoform 3.
Domains: DUF1518 (PF07469), Nuc_rec_co-act (PF08815), PAS (PF00989), SRC-1 (PF08832), HLH (PF00010)

Reactions:
Acetyl-CoA+[histone] = Coenzyme A+acetyl-[histone] (experimental data)

Associated metabolites:
Acetyl-CoA; Coenzyme A; Genistein (PMID 10592235)

Gene Ontology:
Biological process: small molecule metabolic process; cellular lipid metabolic process; response to retinoic acid; positive regulation of apoptotic process; response to estradiol stimulus; cellular response to hormone stimulus; response to progesterone stimulus; cerebellum development; positive regulation of neuron differentiation; histone H4 acetylation; androgen receptor signaling pathway; estrous cycle phase; positive regulation of transcription from RNA polymerase II promoter by galactose; regulation of cellular response to drug
Cellular component: nucleoplasm; nuclear chromatin
Component: organelle; membrane-bounded organelle; intracellular membrane-bounded organelle; nucleus
Function: binding; catalytic activity; transferase activity; transferase activity, transferring acyl groups; transferase activity, transferring acyl groups other than amino-acyl groups; acyltransferase activity; acetyltransferase activity; n-acetyltransferase activity; lysine n-acetyltransferase activity; histone acetyltransferase activity; transcription coactivator activity; protein binding; transcription factor binding; transcription cofactor activity; molecular transducer activity; signal transducer activity; receptor binding; hormone receptor binding; nuclear hormone receptor binding; transcription regulator activity
Molecular function: signal transducer activity; chromatin binding; DNA binding; ligand-dependent nuclear receptor transcription coactivator activity; histone acetyltransferase activity; RNA polymerase II transcription coactivator activity; androgen receptor binding
Process: biological regulation; regulation of biological process; regulation of metabolic process; regulation of macromolecule metabolic process; regulation of gene expression; regulation of transcription; regulation of transcription, dna-dependent; regulation of cellular process; signal transduction

References:
PMID 15815621, PMID 15489334, PMID 19413330, PMID 17525332, PMID 12917342, PMID 16957778, PMID 9296499, PMID 8754792, PMID 9427757, PMID 9575154, PMID 7481822, PMID 11831720, PMID 15313887, PMID 9223431, PMID 9223281, PMID 10508479, PMID 10567404, PMID 10449719, PMID 10660621, PMID 10722692, PMID 10594042, PMID 11773079, PMID 12138096, PMID 12529333, PMID 12954634, PMID 15367689, PMID 17116691, PMID 9744270, PMID 11698662, PMID 11864604, PMID 14757047